Organism: Vibrio vulnificus (strain CMCP6)

Sub-pathway: 3-deoxy-D-manno-octulosonate from D-ribulose 5-phosphate
Step 2 of 3: 2-dehydro-3-deoxyphosphooctonate aldolase, gene kdsA (VV1_0249), UniProt Q8DFG3, EC 2.5.1.55
  D-arabinose 5-phosphate + phosphoenolpyruvate + H2O = 3-deoxy-alpha-D-manno-2-octulosonate-8-phosphate + phosphate [RHEA:14053]
  Location: Cytoplasm
  Evidence for the pathway: by sequence model

Pathway: 3-deoxy-D-manno-octulosonate biosynthesis (carbohydrate biosynthesis) in Vibrio vulnificus (strain CMCP6).
